Pathway: Amino-acid degradation
Organism: Homo sapiens (Human)

Class: Amino-acid degradation

Member: 2-oxoadipate dehydrogenase complex component E1, gene DHTKD1, UniProt Q96HY7, EC 1.2.4.-
  N(6)-[(R)-lipoyl]-L-lysyl-[protein] + 2-oxoadipate + H(+) => N(6)-[(R)-S(8)-glutaryldihydrolipoyl]-L-lysyl-[protein] + CO2 [RHEA:69576] PMID:29752936, PMID:32633484, PMID:29191460, PMID:32695416
  Cofactors: thiamine diphosphate
  Location: Mitochondrion
  Evidence for the pathway: curator inference (PMID:29191460, PMID:29752936, PMID:32303640, PMID:32633484, PMID:32695416)
Member: Nicotinamide N-methyltransferase, gene NNMT, UniProt P40261, EC 2.1.1.1
  nicotinamide + S-adenosyl-L-methionine => 1-methylnicotinamide + S-adenosyl-L-homocysteine [RHEA:23884] PMID:21823666, PMID:23455543, PMID:8182091, PMID:31043742
  Regulation: Inactivated by deimination on Arg-132.
  Location: Cytoplasm
  Function: Catalyzes the N-methylation of nicotinamide using the universal methyl donor S-adenosyl-L-methionine to form N1-methylnicotinamide and S-adenosyl-L-homocysteine, a predominant nicotinamide/vitamin B3 clearance pathway (PubMed:21823666, PubMed:23455543, PubMed:8182091). Plays a central role in regulating cellular methylation potential, by consuming S-adenosyl-L-methionine and limiting its availability for other methyltransferases. Actively mediates genome-wide epigenetic and transcriptional changes through hypomethylation of repressive chromatin marks, such as H3K27me3 (PubMed:23455543, PubMed:26571212, PubMed:31043742). In a developmental context, contributes to low levels of the repressive histone marks that characterize pluripotent embryonic stem cell pre-implantation state (PubMed:26571212). Acts as a metabolic regulator primarily on white adipose tissue energy expenditure as well as hepatic gluconeogenesis and cholesterol biosynthesis. In white adipocytes, regulates polyamine flux by consuming S-adenosyl-L-methionine which provides for propylamine group in polyamine biosynthesis, whereas by consuming nicotinamide controls NAD(+) levels through the salvage pathway (By similarity). Via its product N1-methylnicotinamide regulates protein acetylation in hepatocytes, by repressing the ubiquitination and increasing the stability of SIRT1 deacetylase (By similarity). Can also N-methylate other pyridines structurally related to nicotinamide and play a role in xenobiotic detoxification (PubMed:30044909).
  Evidence for the pathway: curator inference (PMID:21823666, PMID:23455543)
Member: Serine hydroxymethyltransferase, cytosolic, gene SHMT1, UniProt P34896, EC 2.1.2.1
  (6R)-5,10-methylene-5,6,7,8-tetrahydrofolate + glycine + H2O <=> (6S)-5,6,7,8-tetrahydrofolate + L-serine [RHEA:15481] PMID:24698160, PMID:30035852, PMID:38996576
  L-allo-threonine => acetaldehyde + glycine [RHEA:26209] PMID:38615009
  L-threonine => acetaldehyde + glycine [RHEA:19625] PMID:38615009
  (3S)-3-hydroxy-N(6),N(6),N(6)-trimethyl-L-lysine => 4-(trimethylamino)butanal + glycine [RHEA:79695] PMID:38615009
  L-threo-3-phenylserine => benzaldehyde + glycine [RHEA:21712]
  (6R)-5,10-methenyltetrahydrofolate + H2O => (6S)-5-formyl-5,6,7,8-tetrahydrofolate + H(+) [RHEA:34767]
  Cofactors: pyridoxal 5'-phosphate
  Regulation: Inhibited by tetrahydrofolate concentrations above 40 uM (PubMed:24698160). RNA binding specifically inhibits the SHMT1-catalyzed serine cleavage reaction, thereby promoting the glycine-to-serine conversion in the cytosol and consequently increasing the tetrahydrofolate (THF) and serine pools available for mitochondrial SHMT2-dependent one-carbon metabolism (PubMed:38996576). RNA binding induces a conformational reorganization of SHMT1 tetrameric subunits, resulting in distinct combinations of open and closed active site conformations (PubMed:38996576).
  Location: Cytoplasm. Nucleus
  Evidence for the pathway: experimental (PMID:38615009)
